Relations of Homo sapiens PRAMEF14 in Comparative Toxicogenomics Database, through Pathway Commons

PRAMEF14 is affected by cadmium atom [PMID 24376830]; propanal [PMID 26079696].